Organism: Escherichia coli K-12 MG1655
General function: translation

Gene Ontology:
Function: ribosome; structural constituent of ribosome; translation

Protein: 50S ribosomal protein L34 (rpmH, b3703, UniProt P0A7P5)